Organism: Homo sapiens

Ligands in cell-cell communication lists:
- BMP2 (Bone morphogenetic protein 2): listed by Baccin 2019 (via LIANA), CellCall (via LIANA), CellTalkDB, ConnectomeDB2025, EMBRACE (via LIANA), Guide to Pharmacology (via LIANA), HPMR (via LIANA), LRdb, NicheNet v1, NicheNet v2, OmniPath ligrecextra, Pavlicev 2017, Qiao 2014, Ramilowski 2015, Raredon 2019, connectomeDB2020, iTALK; secreted ligand; literature supported; stimulation; BMP; PMID 15621726, 12700180, 11263668, 10881198, 10692589, 15064755, 10712517, 19735544, 19956691, 21702718, 9748228, 16672363, 18937504, 25938661, 10880444, 17295905, 17483092, 18160401, 21054789, 19804412, 26330344, 18070108, 20860622, 17145710
- BMP4 (Bone morphogenetic protein 4): listed by Baccin 2019 (via LIANA), CellCall (via LIANA), CellTalkDB, ConnectomeDB2025, EMBRACE (via LIANA), Guide to Pharmacology (via LIANA), LRdb, NicheNet v1, NicheNet v2, OmniPath ligrecextra, Pavlicev 2017, Qiao 2014, Ramilowski 2015, Raredon 2019, connectomeDB2020, iTALK; secreted ligand; literature supported; stimulation; BMP; PMID 8006002, 15621726, 11241215, 8702914, 7644468, 28126904, 21054789, 26330344, 16189514, 20860622
- BMP6 (Bone morphogenetic protein 6): listed by Baccin 2019 (via LIANA), CellCall (via LIANA), CellTalkDB, ConnectomeDB2025, EMBRACE (via LIANA), Guide to Pharmacology (via LIANA), LRdb, NicheNet v1, NicheNet v2, OmniPath ligrecextra, Pavlicev 2017, Qiao 2014, Ramilowski 2015, Raredon 2019, connectomeDB2020, iTALK; secreted ligand; literature supported; stimulation; BMP; PMID 10504300, 15621726, 12297674, 11401330, 18070108
- BMP7 (Bone morphogenetic protein 7): listed by Baccin 2019 (via LIANA), CellCall (via LIANA), CellTalkDB, ConnectomeDB2025, EMBRACE (via LIANA), Guide to Pharmacology (via LIANA), LRdb, NicheNet v1, NicheNet v2, OmniPath ligrecextra, Pavlicev 2017, Qiao 2014, Ramilowski 2015, Raredon 2019, connectomeDB2020, iTALK; secreted ligand; literature supported; stimulation; BMP; PMID 7791754, 15621726, 12297674, 8605097, 8006002, 18070108, 16189514
- BMP10 (Bone morphogenetic protein 10): listed by Baccin 2019 (via LIANA), CellTalkDB, Cellinker (via LIANA), ConnectomeDB2025, EMBRACE (via LIANA), Guide to Pharmacology (via LIANA), LIANA consensus, LRdb, NicheNet v1, NicheNet v2, OmniPath ligrecextra, Pavlicev 2017, Ramilowski 2015, connectomeDB2020, iTALK; secreted ligand; literature supported; stimulation; PMID 16049014, 28646109
- BMP5 (Bone morphogenetic protein 5): listed by Baccin 2019 (via LIANA), CellCall (via LIANA), CellTalkDB, EMBRACE (via LIANA), Guide to Pharmacology (via LIANA), LRdb, NicheNet v1, NicheNet v2, OmniPath ligrecextra, Pavlicev 2017, Qiao 2014, Ramilowski 2015, Raredon 2019, iTALK; literature supported; stimulation; BMP; PMID 11580864, 15621726, 16189514
- GDF9 (Growth/differentiation factor 9): listed by Baccin 2019 (via LIANA), CellTalkDB, Cellinker (via LIANA), EMBRACE (via LIANA), Guide to Pharmacology (via LIANA), LIANA consensus, LRdb, NicheNet v1, NicheNet v2, OmniPath ligrecextra, Qiao 2014, Ramilowski 2015, connectomeDB2020, iTALK; secreted ligand; literature supported; predicted; stimulation; PMID 12135884, 10712517
- GDF5 (Growth/differentiation factor 5): listed by Baccin 2019 (via LIANA), CellCall (via LIANA), CellTalkDB, ConnectomeDB2025, EMBRACE (via LIANA), LRdb, NicheNet v1, NicheNet v2, OmniPath ligrecextra, Qiao 2014, Ramilowski 2015, connectomeDB2020, iTALK; secreted ligand; literature supported; stimulation; PMID 11282024, 9525338, 19956691, 19229295, 21543859, 16127465, 26385096
- GDF6 (Growth/differentiation factor 6): listed by Baccin 2019 (via LIANA), CellCall (via LIANA), CellTalkDB, ConnectomeDB2025, EMBRACE (via LIANA), LRdb, NicheNet v1, NicheNet v2, OmniPath ligrecextra, Qiao 2014, Ramilowski 2015, connectomeDB2020, iTALK; secreted ligand; literature supported; stimulation; PMID 16049014, 9525338, 21702718
- BMP15 (Bone morphogenetic protein 15): listed by Baccin 2019 (via LIANA), CellTalkDB, ConnectomeDB2025, LIANA consensus, LRdb, NicheNet v1, NicheNet v2, OmniPath ligrecextra, Pavlicev 2017, Ramilowski 2015, connectomeDB2020, iTALK; secreted ligand; literature supported; PMID 24140593, 15621726, 2419820, 12419820
- GDF7 (Growth/differentiation factor 7): listed by Baccin 2019 (via LIANA), CellCall (via LIANA), CellTalkDB, ConnectomeDB2025, Guide to Pharmacology (via LIANA), LRdb, NicheNet v1, NicheNet v2, OmniPath ligrecextra, Ramilowski 2015, connectomeDB2020, iTALK; secreted ligand; literature supported; stimulation; PMID 16049014, 21702718
- BMP3 (Bone morphogenetic protein 3): listed by CellTalkDB, Cellinker (via LIANA), EMBRACE (via LIANA), LIANA consensus, NicheNet v1, NicheNet v2, OmniPath ligrecextra, Pavlicev 2017, Ramilowski 2015, iTALK; putative; PMID 11263666, 15621726, 26511181
- BMP8B (Bone morphogenetic protein 8B): listed by CellCall (via LIANA), CellTalkDB, Guide to Pharmacology (via LIANA), LRdb, NicheNet v1, NicheNet v2, OmniPath ligrecextra, Pavlicev 2017, Ramilowski 2015, iTALK; putative; stimulation; PMID 32196115, 15621726, 23331499, 10504300
- BMP8A (Bone morphogenetic protein 8A): listed by CellCall (via LIANA), CellTalkDB, ConnectomeDB2025, Guide to Pharmacology (via LIANA), LRdb, NicheNet v2, OmniPath ligrecextra, connectomeDB2020; secreted ligand; stimulation; PMID 28465413, 15621726
- GDF1 (Embryonic growth/differentiation factor 1): listed by Guide to Pharmacology (via LIANA), LIANA consensus, NicheNet v2, OmniPath ligrecextra, connectomeDB2020; secreted ligand; stimulation; PMID 28955827
- GDF11 (Growth/differentiation factor 11): listed by CellTalkDB, LIANA consensus, LRdb, NicheNet v2, OmniPath ligrecextra; PMID 32196115
- AMH (Anti-Muellerian hormone): listed by Guide to Pharmacology (via LIANA), NicheNet v2, OmniPath ligrecextra; stimulation
- BMP1 (Bone morphogenetic protein 1): listed by CellTalkDB, LIANA consensus, NicheNet v2; PMID 15621726
- GDF10 (Growth/differentiation factor 10): listed by ConnectomeDB2025, Guide to Pharmacology (via LIANA), OmniPath ligrecextra; inferred from the human pair; stimulation; PMID 22155034
- GDF2 (Growth/differentiation factor 2): listed by Guide to Pharmacology (via LIANA), OmniPath ligrecextra; stimulation
- GDF3 (Growth/differentiation factor 3): listed by Guide to Pharmacology (via LIANA), OmniPath ligrecextra; stimulation
- ANXA1 (Annexin A1): listed by NicheNet v1; predicted
- BMPR1B+BMPR2: listed by CellPhoneDB v5; Signaling by BMP; receptor-receptor
- DSG2 (Desmoglein-2): listed by NicheNet v1; predicted
- HLA-A (HLA class I histocompatibility antigen, A alpha chain): listed by NicheNet v1; predicted
- HSP90B1 (Endoplasmin): listed by NicheNet v1; predicted
- NOG (Noggin): listed by NicheNet v2
- SFRP2 (Secreted frizzled-related protein 2): listed by NicheNet v1; predicted
- TGFB1 (Transforming growth factor beta-1 proprotein): listed by NicheNet v1; predicted

Receptor: BMPR1A
Protein name: Bone morphogenetic protein receptor type-1A